SNAREs are traffic-specific

Organism: Plasmodium falciparum 3D7
Source: Malaria Parasite Metabolic Pathways (MPMP)

Category: Physiology > Intracellular traffic

Proteins in the map:
- Bet1: PF3D7_1011200 (bet1-like protein, putative); PF3D7_1452500 (syntaxin-6, putative)
- GS27: PF3D7_1111300 (protein transport protein BOS1, putative)
- Sec20: PF3D7_1316800 (protein transport protein SEC20, putative)
- Sec22: PF3D7_0320100 (protein transport protein SEC22)
- SNAP23: PF3D7_1320500 (SNARE protein, putative)
- SNAPR1: PF3D7_1469100 (golgi snap receptor complex member 1, putative)
- Syn1: PF3D7_0210700 (syntaxin, Qa-SNARE family)
- Syn11: PF3D7_1432000 (syntaxin, Qa-SNARE family)
- Syn13: PF3D7_1104100 (syntaxin, Qa-SNARE family)
- Syn15: PF3D7_1243000 (syntaxin-16, putative)
- Syn18: PF3D7_1326800 (syntaxin, Qa-SNARE family)
- Syn2: PF3D7_1210100 (syntaxin, Qa-SNARE family)
- Syn5: PF3D7_1332000 (syntaxin, Qa-SNARE family)
- Syn6: PF3D7_0530100 (SNARE protein, putative); PF3D7_1452500 (syntaxin-6, putative)
- Synaptobrevin: PF3D7_0910600 (SNARE protein)
- USE1: PF3D7_0710800 (protein transport protein USE1, putative)
- VAMP4: PF3D7_1324700 (SNARE protein, putative)
- VAMP7: PF3D7_0700200 (PIR protein rifin)
- VAMP8: PF3D7_1303200 (SNARE protein, putative)
- Vti1: PF3D7_1448600 (SNARE protein, putative)
